# Atropine oxide
KEGG drug group DG01243

[Members]
  D07477  Atropine oxide (INN)
  D03011  Atropine oxide hydrochloride (USAN)
